Reaction: GTP + ATP = guanosine 3'-diphosphate 5'-triphosphate + AMP
Mass and charge balanced.
Compounds:
- GTP (MNXM1103553; chebi:37565), C10H12N5O14P3, charge -4, SMILES NC1=NC2=C(N=CN2[C@@H]2O[C@H](COP(=O)([O-])OP(=O)([O-])OP(=O)([O-])[O-])[C@@H](O)[C@H]2O)C(=O)N1
- ATP (MNXM3; chebi:30616), C10H12N5O13P3, charge -4, SMILES NC1=NC=NC2=C1N=CN2[C@@H]1O[C@H](COP(=O)([O-])OP(=O)([O-])OP(=O)([O-])[O-])[C@@H](O)[C@H]1O
- guanosine 3'-diphosphate 5'-triphosphate (MNXM1561; chebi:142410), C10H12N5O20P5, charge -6, SMILES NC1=NC2=C(N=CN2[C@@H]2O[C@H](COP(=O)([O-])OP(=O)([O-])OP(=O)([O-])[O-])[C@@H](OP(=O)([O-])OP(=O)([O-])O)[C@H]2O)C(=O)N1
- AMP (MNXM728294; chebi:456215), C10H12N5O7P, charge -2, SMILES NC1=NC=NC2=C1N=CN2[C@@H]1O[C@H](COP(=O)([O-])[O-])[C@@H](O)[C@H]1O

The same reaction in each source database:
- BiGG: AMP C10H12N5O7P + Guanosine 3'-diphosphate 5'-triphosphate + H+ = ATP C10H12N5O13P3 + GTP C10H12N5O14P3
- BiGG: AMP C10H12N5O7P + Guanosine 3'-diphosphate 5'-triphosphate = ATP C10H12N5O13P3 + GTP C10H12N5O14P3
- KEGG: ATP + GTP <=> AMP + Guanosine 3'-diphosphate 5'-triphosphate
- MetaCyc: ATP + GTP => pppGpp + AMP + H+
- Rhea: GTP + ATP = guanosine 3'-diphosphate 5'-triphosphate + AMP
- SABIO-RK: ATP + GTP = AMP + Guanosine 3'-diphosphate 5'-triphosphate
- ModelSEED: ATP + GTP = AMP + 2 H+ + Guanosine 5'-triphosphate,3'-diphosphate
- VMH: ATP + GTP => h + AMP + Guanosine 3-diphosphate 5-triphosphate

Names: GTP diphosphokinase; ATP:GTP 3'-diphosphotransferase; (p)ppGpp synthetase I; (p)ppGpp synthetase II; ATP-GTP 3'-diphosphotransferase; ATP:GTP 3'-pyrophosphotransferase; GPSI; GPSII; GTP pyrophosphokinase; R00429; guanosine 3',5'-polyphosphate synthase; guanosine 5',3'-polyphosphate synthetase; guanosine pentaphosphate synthetase; stringent factor; rxn369_p
EC numbers: 2.7.6.5 (GTP diphosphokinase)
Source identifiers: BiGG GTPDPK, BiGG GTPDPK_1, KEGG R00429, MetaCyc GTPPYPHOSKIN-RXN, Rhea 22088, SABIO-RK 236, ModelSEED rxn00303, ModelSEED rxn33193, VMH GTPDPK
MetaNetX MNXR188173
